Gpr101 (MGI:MGI:2685211)
GO-CAM causal activity model. Organism: Mus musculus.

Other statements:
- Gpr101 (part of signaling receptor complex) [PMID 23382219]